BCOR (BCL6 corepressor)
Signalling relations curated in SPIKE. Organism: Homo sapiens.

- Member of: BCOR (complex)
- Interacts with: CPNE1 (IP) [PMID 16713569]; USP7 (IP) [PMID 16713569]; MLLT3 (IP) [PMID 16713569]; CPNE2 (IP) [PMID 16713569]; CPNE4 (IP) [PMID 16713569]; BCL6 (IP) [PMID 16713569]; HDAC6 (IP) [PMID 16713569]; HDAC4 (IP) [PMID 16713569]; HDAC1 (IP) [PMID 16713569]